Organism: Escherichia coli K-12
EC: 3.2.1.22
Copies in the complex: 2

Reactions catalysed
Melibiose + Water => D-Galactose + β-D-Glucose

Function
Involved in hydrolase activity, hydrolyzing O-glycosyl compounds. Hydrolysis of terminal, non-reducing alpha-D- galactose residues in alpha-D-galactosides, including galactose oligosaccharides, galactomannans and galactolipids.

Enzyme or complex: alpha-galactosidase (Alpha-galactosidase, melA, UniProt P06720)